Reaction: 1,2-Diacyl-sn-glycerol(20:5(5Z,8Z,11Z,14Z,17Z)/16:2(9Z,12Z)) (MNXM1091565) + Digalactosyl-diacylglycerol(20:5(5Z,8Z,11Z,14Z,17Z)/16:2(9Z,12Z)) (MNXM1092846) = 2 1,2-Diacyl-3-O-galactosyl-sn-glycerol(20:5(5Z,8Z,11Z,14Z,17Z)/16:2(9Z,12Z)) (MNXM1093379)
Not balanced or not checked.
Compounds:
- 1,2-Diacyl-sn-glycerol(20:5(5Z,8Z,11Z,14Z,17Z)/16:2(9Z,12Z)) (MNXM1091565; biggM:12dgr205n3162n4)
- Digalactosyl-diacylglycerol(20:5(5Z,8Z,11Z,14Z,17Z)/16:2(9Z,12Z)) (MNXM1092846; biggM:dgdg205n3162n4)
- 1,2-Diacyl-3-O-galactosyl-sn-glycerol(20:5(5Z,8Z,11Z,14Z,17Z)/16:2(9Z,12Z)) (MNXM1093379; biggM:mgdg205n3162n4)

The same reaction in each source database:
- BiGG: Digalactosyl-diacylglycerol(20:5(5Z,8Z,11Z,14Z,17Z)/16:2(9Z,12Z)) + 1,2-Diacyl-sn-glycerol(20:5(5Z,8Z,11Z,14Z,17Z)/16:2(9Z,12Z)) = 2 1,2-Diacyl-3-O-galactosyl-sn-glycerol(20:5(5Z,8Z,11Z,14Z,17Z)/16:2(9Z,12Z))

Names: Galactolipid galactosyltransferase(20:5(5Z,8Z,11Z,14Z,17Z)/16:2(9Z,12Z))

Source identifiers: BiGG GGGT_EPA_HDDE_12_h
MetaNetX MNXR157574
